Pathway figure: Unexpected targets and triggers of autoimmunity
Paper: Unexpected targets and triggers of autoimmunity. Youjin Lee, et al. J Clin Immunol. ;34(0 1):56-60. PMC4083752, F1
Text mining of the figure suggests these Homo sapiens genes: IL23R, SGK1, PDK1, FOXO3, FOXO1, TGFB3
Text mining of the figure suggests these Mus musculus genes: Il23r, Sgk1, Pdk1, Foxo3, Foxo1, Tgfb3

Caption: Sgk1 is induced by IL-23R signaling and is a substrate of PDK1 kinase a member of the IL-23R signaling pathway, which also includes Akt a kinase homologous to SGK1. IL-23R signaling transcriptionally induces SGK1 which in turn further induces IL-23R expression by inhibiting Foxo-1. Deactivation by Sgk1 of Foxo and possibly also Foxo3, de-represses IL-23R transcription, and deactivates Foxo1 transcription. Foxo-1 also induces its own transcription and promotes Foxp3-mediated Treg development by acting as a placeholder for Foxp3 for loading onto genomic sites for transcription. Tgfβ3, but not Tgfβ1/2 contains the Foxo1 and Foxo3 binding motifs in its promoter region, suggesting that TGF-β3 is specifically regulated by the Sgk1-Foxo axis. Edges represent interactions between molecules. “p”: phosphorylation. “TR”: transcriptional regulation.
